Straboviridae homing endonuclease
KEGG ortholog K27724

Functional classification:
KEGG Orthology (KO) > Not Included in Pathway or Brite > Unclassified: genetic information processing > Viral proteins
